Reaction: (9Z)-hexadecenoate + 2-Acyl-sn-glycero-3-phosphoethanolamine (n-C16:1) + ATP = diphosphate + AMP + Phosphatidylethanolamine (dihexadec-9enoyl, n-C16:1)
Not balanced or not checked.

The same reaction in each source database:
- BiGG: AMP C10H12N5O7P + Phosphatidylethanolamine (dihexadec-9enoyl, n-C16:1) + Diphosphate = 2-Acyl-sn-glycero-3-phosphoethanolamine (n-C16:1) + ATP C10H12N5O13P3 + Hexadecenoate (n-C16:1)

Names: 2-acyl-glycerophospho-ethanolamine acyltransferase (n-C16:1)

Source identifiers: BiGG 2AGPEAT161
MetaNetX MNXR94761
